Ortholog: protein KRI1
KEGG ortholog K14786
Symbol: KRI1

Functional classification:
- KEGG Orthology (KO) > Brite Hierarchies > Protein families: genetic information processing > Ribosome biogenesis
- Ribosome biogenesis > Eukaryotic type > 90S particles > Other 90S particles

Genes in model organisms:
- Homo sapiens (human): KRI1
- Mus musculus (house mouse): Kri1
- Drosophila melanogaster (fruit fly): CG5645
- Caenorhabditis elegans (nematode): F54C9.9
- Saccharomyces cerevisiae (budding yeast): KRI1
- Arabidopsis thaliana (thale cress): AT3G24080
- Rattus norvegicus (rat): Kri1
- Danio rerio (zebrafish): kri1
- Schizosaccharomyces pombe (fission yeast): kri1
- Oryza sativa japonica (Japanese rice): 129785819, 4339160

References:
- Sasaki T et al. Yeast Krr1p physically and functionally interacts with a novel essential Kri1p, and both proteins are required for 40S ribosome biogenesis in the nucleolus. Mol Cell Biol 20:7971-9 (2000) doi:10.1128/MCB.20.21.7971-7979.2000
